hypothetical protein (PA2699)

Organism: Pseudomonas aeruginosa PAO1
Location: Unknown
Specific function: hydrolase activity, acting on carbon-nitrogen (but not peptide) bonds

Gene Ontology
Function: hydrolase activity, acting on carbon-nitrogen (but not peptide) bonds